Curated chemical-gene interactions, Comparative Toxicogenomics Database
Organism: Homo sapiens

The compound results in increased expression of protein:
- C3, C5 (PMID 19428933)

Effects on cell and tissue processes:
- the compound results in increased complement activation, in Serum (PMID 8014028)
- Heparin analog inhibits the reaction [the compound results in increased complement activation], in Serum (PMID 8014028)
- Heparin inhibits the reaction [the compound results in increased complement activation], in Serum (PMID 8014028)

Compound: cobra venom factor (MeSH C016310)
